Causal activity model. Organism: Schizosaccharomyces pombe, Schizosaccharomyces pombe 972h-.

1. ATP:3'-cytidine-cytidine-tRNA adenylyltransferase activity, enabled by cca2 [biological aspect of ancestor, direct assay: GO_REF:0000033, PMID 30528393]
   occurs in: mitochondrial matrix [GO_REF:0000111]
   part of: mitochondrial tRNA 3'-end processing [PMID 30528393]
   provides input for step 2 (ism1 isoleucine-tRNA ligase activity) [biological aspect of ancestor, direct assay: GO_REF:0000033, PMID 30528393]

2. isoleucine-tRNA ligase activity, enabled by ism1 [biological aspect of ancestor: GO_REF:0000033]
   input: L-isoleucine zwitterion (located in mitochondrial matrix) [GO_REF:0000033]; SPMITTRNAILE.01; SPMITTRNAILE.02
   occurs in: mitochondrial matrix [GO_REF:0000111]
   part of: tRNA aminoacylation for mitochondrial protein translation [GO_REF:0000111]
   provides input for step 3 (tuf1 protein-macromolecule adaptor activity) [biological aspect of ancestor: GO_REF:0000033]

3. protein-macromolecule adaptor activity, enabled by tuf1 [author statement supported by traceable reference: PMID 28132884]
   input: alpha-aminoacyl-tRNA; mitochondrial small ribosomal subunit
   occurs in: mitochondrial matrix [GO_REF:0000024]
   part of: mitochondrial translational elongation [PMID 15695360]

Gene products: SPMITTRNAILE.01, SPMITTRNAILE.02, cca2, ism1, tuf1

Model: mitochondrial tRNA modification (GO:0070900 ) isoleucine